# Microfibril-associated glycoprotein 4 (gene MFAP4, UniProt P55083, HMDBP07792, locus 17p11.2)

Organism: Homo sapiens
Location: Secreted; extracellular space; extracellular matrix
General function: Involved in receptor binding
Specific function: Could be involved in calcium-dependent cell adhesion or intercellular interactions
Domains: Fibrinogen_C (PF00147)

## Associated metabolites
Calcium

## Gene Ontology
Function: receptor binding; protein binding; binding
Process: regulation of biological process; regulation of cellular process; signal transduction; biological regulation

## References
PMID 19159218, PMID 14702039, PMID 15489334, PMID 15340161, PMID 16335952, PMID 7633408